Agap3 (MGI:MGI:2183446)
Organism: Mus musculus
Type: Gene Ontology causal activity model

Annotated activities:
- Agap3 has GTPase activity [PMID 16461359]
- Agap3 acts causally upstream of or within cellular response to reactive oxygen species [PMID 16461359]
- Agap3 acts causally upstream of or within proteasome-mediated ubiquitin-dependent protein catabolic process [PMID 16461359]
- Agap3 acts causally upstream of or within protein import into nucleus [PMID 16461359]
- Agap3 acts causally upstream of or within cellular response to UV [PMID 16461359]
- Agap3 acts causally upstream of or within PML body organization [PMID 16461359]
- Agap3 has polyubiquitin modification-dependent protein binding [PMID 16461359]
Other statements:
- Agap3 (located in PML body) [PMID 16461359]
- Agap3 (located in cell periphery) [PMID 16461359]
- Agap3 (located in cytoplasm) [PMID 16461359]
- Agap3 (located in nucleus) [PMID 16461359]